Alpha-ribazole biosynthesis in Shewanella frigidimarina (strain NCIMB 400)

Class: Nucleoside biosynthesis

Sub-pathway: alpha-ribazole from 5,6-dimethylbenzimidazole
Step 1 of 2: Nicotinate-nucleotide--dimethylbenzimidazole phosphoribosyltransferase, gene cobT (Sfri_0876), UniProt Q086T6, EC 2.4.2.21
  5,6-dimethylbenzimidazole + nicotinate beta-D-ribonucleotide = alpha-ribazole 5'-phosphate + nicotinate + H(+) [RHEA:11196]
  Evidence for the pathway: by sequence model
